PSMD2 (proteasome (prosome, macropain) 26S subunit, non-ATPase, 2)
Signalling relations curated in SPIKE. Organism: Homo sapiens.

- Member of: 26S proteosome (complex)
- Interacts with: BCAR3 (Y2H) [PMID 17145710]; NFKB2 (Y2H) [PMID 14743216, 17145710]; UBLCP1 (Y2H) [PMID 17145710]; NDRG1 (Y2H) [PMID 17145710]; CFTR (Y2H) [PMID 17145710]; PSMD6 (Y2H) [PMID 17145710, 17353931]; YWHAZ [PMID 15161933]; PAAF1 (Y2H) [PMID 17145710, 17353931]; PSMC4 (Y2H) [PMID 17145710, 17353931]; RAD23B (IP) [PMID 16713569]; PSMD4 [PMID 16990800]; PSMD5 (IP) [PMID 16189514]; PTN (IP) [PMID 16713569]; ZBTB16 (IP) [PMID 16169070]; NEK6 (Y2H) [PMID 17145710, 17353931]; UCHL5 (IP) [PMID 16990800]; IKBKE (Y2H) [PMID 17145710]; PSMC2 (IP) [PMID 16189514]; PSMC1 (IP) [PMID 16189514]; MCC (Y2H) [PMID 17145710, 17353931]; ADRM1 [PMID 16990800]; HLA-B (Y2H) [PMID 17145710]; TNFRSF1A (IP) [PMID 16189514]; TRAF6 (Y2H) [PMID 14743216, 17145710]; PSMD10 (Y2H) [PMID 17145710, 17353931]
- Interacts with: RIF1 (Y2H) [PMID 17145710]; UNC119 (IP) [PMID 16169070]; WRAP73 (Y2H) [PMID 17145710, 17353931]; UBQLN1 (IP) [PMID 16713569]; PSMD13 (IP) [PMID 17353931]